MNXR177351: RXN-8916.c

Reaction: ethylsulfenate (MNXM17599) + pyruvate (MNXM23) + NH4(+) (MNXM729302) = ethiin (MNXM727031) + H2O (WATER)
Mass and charge balanced.
Compounds:
- ethylsulfenate (MNXM17599; metacycM:CPD-9311), C2H6OS, charge 0, SMILES CCSO
- pyruvate (MNXM23; chebi:15361), C3H3O3, charge -1, SMILES CC(=O)C(=O)[O-]
- NH4(+) (MNXM729302; chebi:28938), H4N, charge 1, SMILES [H][N+]([H])([H])[H]
- ethiin (MNXM727031; metacycM:CPD-9280), C5H11NO3S, charge 0, SMILES CCS(=O)C[C@H]([NH3+])C(=O)[O-]
- H2O (WATER; mnx:WATER), H2O, charge 0, SMILES [H]O[H]
EC numbers: 4.4.1.4 (alliin lyase)

The same reaction in each source database:
- ModelSEED rxn25230 (RXN-8916.c): H2O + 3-(ethylsulfinyl)-L-alanine = NH3 + Pyruvate + ethylsulfenate
